UMP biosynthesis via salvage pathway in Erwinia tasmaniensis (strain DSM 17950 / CFBP 7177 / CIP 109463 / NCPPB 4357 / Et1/99)

Class: Pyrimidine metabolism

Sub-pathway: UMP from uridine
Step 1 of 1: Uridine kinase, gene udk (ETA_13170), UniProt B2VFR1, EC 2.7.1.48
  uridine + ATP = UMP + ADP + H(+) [RHEA:16825]
  cytidine + ATP = CMP + ADP + H(+) [RHEA:24674]
  Location: Cytoplasm
  Evidence for the pathway: by sequence model
